A KEGG ortholog group

Pathways:
* Sulfur relay system (map04122)

Functional classification:
* KEGG Orthology (KO) > Brite Hierarchies > Protein families: genetic information processing > Transfer RNA biogenesis
* KEGG Orthology (KO) > Brite Hierarchies > Protein families: genetic information processing > Ubiquitin system
* Transfer RNA biogenesis > Eukaryotic type > tRNA modification factors > Thiolation factors
* Ubiquitin system > Ubiquitins and ubiquitin-like proteins > Ubiquitin-like proteins (UBLs)

The ortholog described above: ubiquitin related modifier 1
KEGG ortholog K12161
Symbol: URM1

Genes in model organisms:
* Homo sapiens (human): URM1
* Mus musculus (house mouse): Urm1
* Drosophila melanogaster (fruit fly): Urm1
* Caenorhabditis elegans (nematode): urm-1
* Saccharomyces cerevisiae (budding yeast): URM1
* Arabidopsis thaliana (thale cress): AT2G45695, AT3G61113
* Rattus norvegicus (rat): Urm1
* Danio rerio (zebrafish): urm1
* Schizosaccharomyces pombe (fission yeast): urm1
* Oryza sativa japonica (Japanese rice): Rurm1

References:
* Schlieker CD et al. A functional proteomics approach links the ubiquitin-related modifier Urm1 to a tRNA modification pathway. Proc Natl Acad Sci U S A 105:18255-60 (2008) doi:10.1073/pnas.0808756105
